# 3-Oxo-5beta-steroid
KEGG compound C02797

[Properties]
Formula: C19H30O
Exact mass: 274.2297
Mol weight: 274.4409

[Reactions]
3-Oxo-5beta-steroid + Acceptor <=> 3-Oxo-Delta4-steroid + Reduced acceptor (R02642, EC 1.3.99.6)
3-Oxo-5beta-steroid + NADP+ <=> 3-Oxo-Delta4-steroid + NADPH + H+ (R13168, EC 1.3.1.3)

[Comment]
Generic compound in reaction hierarchy

[Cross-references]
PubChem: 5747
ChEBI: 1624
NIKKAJI: J2.739.433G
